Organism: Homo sapiens
Modification: phosphorylation

Substrates and sites (the sources may list a subunit or partner of the modifying enzyme):
- AKT1: Thr450 [HPRD, PhosphoSite, SIGNOR, phosphoELM; PMID 18566586]; Ser473 [REACH, SIGNOR, Sparser; PMID 15718470, 19844585, 21157483, 21592956, 22272775, 31931659, 33633735]
- AMOTL2: Ser759 [PhosphoSite, SIGNOR; PMID 25998128]
- ELP1: Ser1174 [SIGNOR; PMID 29925953]
- FBXW8: Ser85 [SIGNOR; PMID 23142081]
- PRKCE: Thr710 [PhosphoSite, SIGNOR; PMID 21806543]
- RRM1: Ser631 [PhosphoSite, SIGNOR; PMID 34126361]
- SGK1: Ser422 [REACH, SIGNOR, Sparser; PMID 20832730, 21204013, 18925875]
- SLC7A11: Ser26 [PhosphoSite, REACH, SIGNOR, Sparser; PMID 33401748, 28648777]
- YAP1: Ser436 [PhosphoSite, SIGNOR; PMID 34343821]

Enzyme: RICTOR
Protein name: Rapamycin-insensitive companion of mTOR